Possible Homo sapiens genes, matched automatically to the figure's text: IGFBP3, IGF1R, EGFR, VEGFA, PTEN, AKT1, TSC2, TSC1, RHEB, MTOR

Caption: The ERBB2/VEGFA-AKT-PI3K-VEGFR signaling pathway and autocrine VEGFA signaling loop. VEGFA induces its autonomous proliferation via the pathway of AKT/PI3K/VEGFA, or that of Ras/Raf/MEK/ERK, identified as an “autocrine VEGFA signaling loop” in many other cancers.
Paper: Enhanced Angiogenesis in Salivary Duct Carcinoma Ex-Pleomorphic Adenoma. Takayoshi Suzuki, et al. Front Oncol. 2020;10:603717. PMC7937931, F4
Pathway figure: ERBB2/VEGFA-AKT-PI3K-VEGFR signaling pathway and autocrine VEGFA signaling loop
